Reaction class: C1y-C8x:O2x-*:C1y+C8y-C8y+C8y; C1y-C8y:*-*:C1y+C2x+O2x-C8x+C8x+O1a; O2x-O1a:C1y-*:C1y-C8y
KEGG reaction class RC01744 (atom-type changes at the reaction centre, the different atoms and the matched atoms)

[Substrate-product pairs]
  2-Naphthol / (1R,2S)-Naphthalene 1,2-oxide
  2-Naphthol / (1S,2R)-Naphthalene 1,2-oxide
  9-Hydroxybenzo[a]pyrene / Benzo[a]pyrene-9,10-oxide

[Reactions]
  (1R,2S)-Naphthalene 1,2-oxide <=> 2-Naphthol (R07011)
  (1S,2R)-Naphthalene 1,2-oxide <=> 2-Naphthol (R07012)
  Benzo[a]pyrene-9,10-oxide <=> 9-Hydroxybenzo[a]pyrene (R07086)

[Pathways]
  Metabolism of xenobiotics by cytochrome P450 (rn00980)
